Caption: Induction of soldiers into functionally distinct cell lines. On contact with antigen on APCs, Th0 cells can be activated to different Th subsets cells. The pathway of differentiation is driven by the nature of the antigen to which they are making an effector response. The most primitive is driven by inflammatory cytokines IL-6 and IL-1β to induce the transcription factor RORγt that produces Th17 cells producing a unique set of cytokines (top pathway). Th1 cells are initially activated by IL-2 to induce T-bet and a Th1 phenotype of cytokine expression (middle pathway). Th2 cells are induced by IL-4 to express GATA3 and Th2 cytokines (bottom pathway). The maturation of all cell lines is augmented by other cytokines: IL-22 for Th17 and IL-12 and IFN-γ for Th1. There are other lineages, such as Tfh and Th9 cells (not illustrated), that are induced by different cytokines, have a different transcription factor, and produce different cytokines.
Paper: T Cells: Soldiers and Spies—The Surveillance and Control of Effector T Cells by Regulatory T Cells. Bruce M. Hall. Clin J Am Soc Nephrol. 2015 Nov 6;10(11):2050-2064. PMC4633791, Figure 2
Pathway figure: Induction of soldiers into functionally distinct cell lines
